Text mining of the figure suggests these Homo sapiens genes: MAVS, TRAF2, TRAF6, TRAF3, TBK1, IRF3, IRF7

Caption: The RIG-I-like receptors (RLRs) antiviral signaling pathway. After the virus invades the body, RLRs recognizes the viral RNA and interacts with mitochondrial antiviral signaling (MAVS) to activate it. Then, it transduces the signal to the downstream TNF receptor associated factor 2/6 (TRAF2/6) and TRAF3, further activates IκB kinases (IkK complex) and TANK-binding kinases (TBK1) complex and nuclear transcription factor κB (NF-κB) and interferon regulatory factor 3 (IRF3), and induces the expression of various proinflammatory factors and interferon and finally produces an efficient antiviral immune response.
Paper: Mitochondrial Dynamics Imbalance: A Strategy for Promoting Viral Infection. Zhihua Ren, et al. Front Microbiol. 2020;11:1992. PMC7472841, F3
Pathway figure: RIG-I-like receptors (RLRs) antiviral signaling pathway
